An enzyme

[Reaction]
  Endopeptidase activity with very broad specificity, although some subsite preferences have been noted, e.g. large hydrophobic residues in the P1 and P4 positions, and Pro in the P2 position [1,2]. Best known for its action on caseins, although it has been shown to hydrolyse hemoglobin and oxidized insulin B chain

Name of this enzyme: lactocepin
EC 3.4.21.96
Class: Hydrolases > Acting on peptide bonds (peptidases) > Serine endopeptidases
Also called: CEP; extracellular lactococcal proteinase; lactococcal cell wall-associated proteinase; lactococcal cell envelope-associated proteinase; lactococcal proteinase; PrtP

[Comment]
  Associated with the cell envelope of Lactococcus lactis and attached via a C-terminal membrane anchor sequence. Responsible for the hydrolysis of casein in milk and the provision of peptides essential to cell growth. Important in cheese making and the production of lactic casein, being required for rapid growth to high cell densities with concomitant production of adequate levels of lactic acid. Specificity differences between lactocepins from different starter strains may be partly responsible for imparting different flavour qualities to cheese [4]. In peptidase family S8 (subtilisin family)

[Orthologs]
  lactocepin (K01361)

[History]
  EC 3.4.21.96 created 1997

[References]
  Visser S et al. Specificity of a cell-envelope-located proteinase (PIII-type) from Lactococcus lactis subsp. cremoris AM1 in its action on bovine beta-casein. Appl Microbiol Biotechnol 35:477-83 (1991) PMID:1367552
  Monnet V et al. Substrate specificity of the cell envelope-located proteinase of Lactococcus lactis subsp. lactis NCDO 763. Int J Biochem 24:707-18 (1992) PMID:1592148
  Exterkate FA et al. Diversity of cell envelope proteinase specificity among strains of Lactococcus lactis and its relationship to charge characteristics of the substrate-binding region. Appl Environ Microbiol 59:3640-7 (1993) PMID:8285671
  Pritchard GG and Coolbear T. The physiology and biochemistry of the proteolytic system in lactic acid bacteria. FEMS Microbiol Rev 12:179-206 (1993) PMID:8398214
